P-type Cu(+) transporter
Rhea reaction RHEA:25792

Enzyme classification: EC 7.2.2.8, P-type Cu(+) transporter
Equation: Cu(+)(in) + ATP + H2O = Cu(+)(out) + ADP + phosphate + H(+)
Left side:
- Cu(+) [copper(1+)] (inside): CHEBI:49552; formula Cu, charge 1; SMILES [Cu+]
- ATP [ATP(4−)]: CHEBI:30616; formula C10H12N5O13P3, charge -4; SMILES Nc1ncnc2c1ncn2[C@@H]1O[C@H](COP(=O)([O-])OP(=O)([O-])OP(=O)([O-])[O-])[C@@H](O)[C@H]1O
- H2O [water]: CHEBI:15377; formula H2O, charge 0; SMILES O
Right side:
- Cu(+) [copper(1+)] (outside): CHEBI:49552; formula Cu, charge 1; SMILES [Cu+]
- ADP [ADP(3−)]: CHEBI:456216; formula C10H12N5O10P2, charge -3; SMILES Nc1ncnc2c1ncn2[C@@H]1O[C@H](COP(=O)([O-])OP(=O)([O-])[O-])[C@@H](O)[C@H]1O
- phosphate [hydrogenphosphate]: CHEBI:43474; formula HO4P, charge -2; SMILES O=P([O-])([O-])O
- H(+) [hydron]: CHEBI:15378; formula H, charge 1; SMILES [H+]
Reaction SMILES (left to right): [Cu+].NC1=NC=NC2=C1N=CN2[C@@H]1O[C@H](COP(=O)([O-])OP(=O)([O-])OP(=O)([O-])[O-])[C@@H](O)[C@H]1O.[H]O[H]>>[Cu+].NC1=NC=NC2=C1N=CN2[C@@H]1O[C@H](COP(=O)([O-])OP(=O)([O-])[O-])[C@@H](O)[C@H]1O.O=P([O-])([O-])O.[H+]
Status: approved, transport across a membrane, chemically balanced.
Gene Ontology function: GO:0140581 P-type monovalent copper transporter activity
Cross-references: Reactome R-HSA-936802.3; Reactome R-HSA-936895.3; EcoCyc RXN-14455; MetaCyc RXN-14455

Enzymes curated in Swiss-Prot (62 proteins, 45 organisms):
- Archaeoglobus fulgidus (strain ATCC 49558 / DSM 4304 / JCM 9628 / NBRC 100126 / VC-16): copA, Probable copper-exporting P-type ATPase (O29777; experimental; PMID:16495228)
- Enterococcus hirae (strain ATCC 9790 / DSM 20160 / JCM 8729 / LMG 6399 / NBRC 3181 / NCIMB 6459 / NCDO 1258 / NCTC 12367 / WDCM 00089 / R): copB, Copper-exporting P-type ATPase B (P05425; experimental; PMID:7721839); copA, Probable copper-importing P-type ATPase A (P32113; experimental; PMID:11162579)
- Homo sapiens (Human): ATP7B, Copper-transporting ATPase 2 (P35670; experimental; PMID:22240481); ATP7A, Copper-transporting ATPase 1 (Q04656; physiological direction left-to-right; experimental; PMID:10419525, PMID:28389643)
- Legionella pneumophila subsp. pneumophila (strain Philadelphia 1 / ATCC 33152 / DSM 7513): copA, Copper-exporting P-type ATPase (Q5ZWR1; experimental; PMID:24317491, PMID:34826402)
- Mycobacterium tuberculosis (strain ATCC 25618 / H37Rv): ctpV, Probable copper-exporting P-type ATPase V (P9WPS3); ctpA, Copper-exporting P-type ATPase (P9WPU1; experimental; PMID:25967101)
- Oryza sativa subsp. japonica (Rice): HMA5, Copper-transporting ATPase HMA5 (A3AWA4; experimental; PMID:24064929); HMA4, Copper-transporting ATPase HMA4 (Q6H7M3; experimental; PMID:27387148)
- Arabidopsis thaliana (Mouse-ear cress): RAN1, Copper-transporting ATPase RAN1 (Q9S7J8); HMA5, Probable copper-transporting ATPase HMA5 (Q9SH30); PAA1, Copper-transporting ATPase PAA1, chloroplastic (Q9SZC9)
- Aspergillus fumigatus (strain ATCC MYA-4609 / CBS 101355 / FGSC A1100 / Af293) (Neosartorya fumigata): ctpA, Copper-transporting ATPase ctpA (Q4WQF3; by similarity); crpA, Copper-exporting ATPase crpA (Q4WYE4; physiological direction left-to-right; curator inference; PMID:28467895)
- Bacillus subtilis (strain 168): copA, Copper-exporting P-type ATPase (O32220)
- Cricetulus griseus (Chinese hamster) (Cricetulus barabensis griseus): ATP7A, Copper-transporting ATPase 1 (P49015)
- Escherichia coli (strain K12): copA, Copper-exporting P-type ATPase (Q59385; curator inference; PMID:10639134, PMID:24917681)
- Escherichia coli O157:H7: copA, Copper-exporting P-type ATPase (Q8XD24)
- Helicobacter felis (strain ATCC 49179 / CCUG 28539 / NCTC 12436 / CS1): copA, Copper-transporting ATPase (O32619)
- Mus musculus (Mouse): Atp7a, Copper-transporting ATPase 1 (Q64430; physiological direction left-to-right; by similarity); Atp7b, Copper-transporting ATPase 2 (Q64446; by similarity)
- Mycobacterium leprae (strain TN): ctpA, Copper-exporting P-type ATPase (P46839; by similarity)
- Mycobacterium tuberculosis (strain CDC 1551 / Oshkosh): ctpV, Probable copper-exporting P-type ATPase V (P9WPS2); ctpA, Copper-exporting P-type ATPase (P9WPU0; by similarity)
- Ovis aries (Sheep): ATP7B, Copper-transporting ATPase 2 (Q9XT50; by similarity)
- Rattus norvegicus (Rat): Atp7a, Copper-transporting ATPase 1 (P70705; physiological direction left-to-right; by similarity); Atp7b, Copper-transporting ATPase 2 (Q64535; by similarity)
- Saccharomyces cerevisiae (strain ATCC 204508 / S288c) (Baker's yeast): CCC2, Copper-transporting ATPase (P38995; by similarity)
- Salmonella typhi: copA, Copper-exporting P-type ATPase (Q8Z8S4)
- Salmonella typhimurium (strain LT2 / SGSC1412 / ATCC 700720): copA, Copper-exporting P-type ATPase (Q8ZR95)
- Schizosaccharomyces pombe (strain 972 / ATCC 24843) (Fission yeast): ccc2, Copper-transporting ATPase ccc2 (O59666)
- Staphylococcus aureus: copB, Probable copper-transporting P-type ATPase B (Q69HU0)
- Staphylococcus aureus (strain COL): copA, Copper-exporting P-type ATPase (Q5HCZ3)
- Staphylococcus aureus (strain JH1): copA, Copper-exporting P-type ATPase (A6U4T8)
- Staphylococcus aureus (strain JH9): copA, Copper-exporting P-type ATPase (A5IVY3)
- Staphylococcus aureus (strain MRSA252): copA, Copper-exporting P-type ATPase (Q6GDP1); copB, Probable copper-transporting P-type ATPase B (Q6GIX4)
- Staphylococcus aureus (strain MSSA476): copA, Copper-exporting P-type ATPase (Q6G6B7)
- Staphylococcus aureus (strain MW2): copA, Copper-exporting P-type ATPase (Q8NUQ9)
- Staphylococcus aureus (strain Mu3 / ATCC 700698): copA, Copper-exporting P-type ATPase (A7X6S1)
- Staphylococcus aureus (strain Mu50 / ATCC 700699): copA, Copper-exporting P-type ATPase (Q99R80)
- Staphylococcus aureus (strain N315): copA, Copper-exporting P-type ATPase (Q7A3E6)
- Staphylococcus aureus (strain NCTC 8325 / PS 47): copA, Copper-exporting P-type ATPase (Q2FV64)
- Staphylococcus aureus (strain Newman): copA, Copper-exporting P-type ATPase (A6QK47)
- Staphylococcus aureus (strain USA300 / TCH1516): copB, Probable copper-transporting P-type ATPase B (A8YZ02); copA, Copper-exporting P-type ATPase (A8Z3F8)
- Staphylococcus aureus (strain USA300): copA, Copper-exporting P-type ATPase (Q2FDV0); copB, Probable copper-transporting P-type ATPase B (Q2FKI2)
- Staphylococcus aureus (strain bovine RF122 / ET3-1): copA, Copper-exporting P-type ATPase (Q2YWA3)
- Staphylococcus epidermidis (strain ATCC 12228 / FDA PCI 1200): copA, Copper-exporting P-type ATPase (Q8CN02); copB, Probable copper-transporting P-type ATPase B (Q8CQF7)
- Staphylococcus epidermidis (strain ATCC 35984 / DSM 28319 / BCRC 17069 / CCUG 31568 / BM 3577 / RP62A): copB, Probable copper-transporting P-type ATPase B (Q5HKB0); copA, Copper-exporting P-type ATPase (Q5HL56)
- Staphylococcus haemolyticus (strain JCSC1435): copA, Copper-exporting P-type ATPase (Q4L970); copB, Probable copper-transporting P-type ATPase B (Q4LAB1)
- Staphylococcus saprophyticus subsp. saprophyticus (strain ATCC 15305 / DSM 20229 / NCIMB 8711 / NCTC 7292 / S-41): copA, Copper-exporting P-type ATPase (Q4A0G1)
- Synechococcus elongatus (strain ATCC 33912 / PCC 7942 / FACHB-805) (Anacystis nidulans R2): pacS, Probable copper-transporting ATPase PacS (P37279); synA, Probable copper-transporting ATPase SynA (P37385)
- Synechocystis sp. (strain ATCC 27184 / PCC 6803 / Kazusa): pacS, Probable copper-transporting ATPase PacS (P73241)
- Vibrio cholerae serotype O1 (strain ATCC 39315 / El Tor Inaba N16961): copA, Copper-exporting P-type ATPase (Q9KPZ7)
- Yersinia pestis: copA, Copper-exporting P-type ATPase (Q8ZCA7)

Literature: PMID:12351646, PMID:12974640, PMID:11922674
